Candidate Homo sapiens genes, from OCR of the figure and alias matching: CDK1, CDC25C, ATR

Caption: NS1 activates ATR through its TAD domain. Activated ATR then transduces signals to CDC25C through activating CHK1. CDC25C phosphatase activity is negatively regulated by phosphorylation at serine 216, which then creates a binding site for the 14-3-3 protein in the cytoplasm []. Thus, inactive CDC25C cannot dephosphorylate the cyclin B1/CDK1(pT14/Y15) complex; the latter component is inactive, and so progression from G2- to M-phase is blocked. It is proposed that DNA replication-induced DDR, and thereafter ATR/CHK1 activation, which plays a role in viral DNA replication, should not be involved in CDC25C phosphorylation (see the section for further explanation). The question mark indicates potential modification of CHK1, in addition to the phosphorylation at S345.
Paper: Parvovirus B19 NS1 protein induces cell cycle arrest at G2-phase by activating the ATR-CDC25C-CDK1 pathway. Peng Xu, et al. PLoS Pathog. 2017 Mar;13(3):e1006266. PMC5354443, F11
Pathway figure: Parvovirus B19 NS1 protein induces cell cycle arrest at G2-phase by activating the ATR-CDC25C-CDK1 pathway
